#  2C-methyl-D-erythritol 2,4-cyclodiphosphate synthase (2-C-methyl-D-erythritol 2,4-cyclodiphosphate synthase, ispF, UniProt P62617)

Organism: Escherichia coli K-12
Cofactors: Manganese
EC: 4.6.1.12
Copies in the complex: 3

## Function
Involved in the biosynthesis of isopentenyl diphosphate (IPP) and dimethylallyl diphosphate (DMAPP), two major building blocks of isoprenoid compounds. Catalyzes the conversion of 4-diphosphocytidyl-2-C-methyl-D-erythritol 2-phosphate (CDP-ME2P) to 2-C-methyl-D-erythritol 2,4-cyclodiphosphate (ME-CPP) with a corresponding release of cytidine 5-monophosphate (CMP). Also converts 4-diphosphocytidyl-2-C-methyl-D-erythritol into 2-C-methyl-D-erythritol 3,4-cyclophosphate and CMP

## Reactions catalysed
2-phospho-4-(cytidine 5'-diphospho)-2-C-methyl-D-erythritol => Cytidine monophosphate +  2-C-Methyl-D-erythritol-2,4-cyclodiphosphate
2-Phospho-4-(cytidine 5'-diphospho)-2-C-methyl-D-erythritol => Cytidine monophosphate

## Reactions it takes part in
2-C-methyl-D-erythritol 2,4-cyclodiphosphate synthase =>  2C-methyl-D-erythritol 2,4-cyclodiphosphate synthase